MNXR160719: Phosphatidyl inositol3-phosphate4-kinase(C18:0,C18:1)

Reaction: Phosphatidylinositol 3,4-bisphosphate(plasmodium,C18:0,C18:1) (MNXM1093627) + ADP (MNXM40333) = 1-Phosphatidyl-1D-myo-inositol4-phosphate(plasmodium,C18:0,C18:1) (MNXM1093681) + ATP (MNXM3)
Not balanced or not checked.

The same reaction in each source database:
- BiGG PI3P4K_18_0_18_1_EC_2_7_1_137 (Phosphatidyl inositol3-phosphate4-kinase(C18:0,C18:1)): ADP C10H12N5O10P2 + H+ + Phosphatidylinositol 3,4-bisphosphate(plasmodium,C18:0,C18:1) = ATP C10H12N5O13P3 + 1-Phosphatidyl-1D-myo-inositol4-phosphate(plasmodium,C18:0,C18:1)
